ANKRD61 (Homo sapiens): relations recorded in Comparative Toxicogenomics Database

ANKRD61 is affected by acrylamide [PMID 32763439]; tebuconazole [PMID 30458266].